EC 2.7.11.21: polo kinase (BRENDA) (part 13 of 15)

Cloning (continued):
- recombinant expression of wild-type and mutant GST-tagged PLK2 (residues 451-685) proteins in Escherichia coli strain BL21 (DE3) pLysS; Homo sapiens [Shan 2015]
- siRNA targeted against Plk1 gene is cloned into pEGFP-H1; Homo sapiens [Liu 2008]
- stable expression of Plk1 and transfection with hairpin shRNA in HeLa cells, expression of GST-tagged Plk1 in Spodoptera frugiperda Sf9 cells; Homo sapiens [Eckerdt 2005]
- synchronized HeLa GFP-histone H2B cells transfected with HA-tagged mouse Plk1; Mus musculus [Matsumura 2007]
- the plasmids of pU6-Plk1 shRNA and pU6-Plk1 scramble shRNA are constructed; Mus musculus [Zhang 2007]
- the plasmids pBluescript, pBS-FLAG, pRC-beta actin and pRC-CMV are used; Homo sapiens [Higashimoto 2008]
- the plasmids pRS316, YEp351 and YCplac111 are used; Saccharomyces cerevisiae [Park 2008]
- the Plk cDNA sequence is cloned into a pFastBac vector to generate a recombinant baculovirus, the polo box domain cDNA sequence, residues 367-603, is cloned into vector pGEX-6P-2; Homo sapiens [Garcia-Alvarez 2007]
- the Plk1 3'-UTR region is amplified and cloned downstream of the luciferase gene into the pMIRREPORT luciferase vector; Homo sapiens [Shi 2010]
- the polo fragment is cloned into pBluescript and subcloned into the pUASP vector to generate transgenic flies; Drosophila melanogaster [Xiang 2007]
- the Trypanosoma brucei EYFP-tagged enzyme is ectopically expressed in HeLa cells. It is predominantly nuclear in interphase cells, whereas in mitotic cells it is localized throughout the cytoplasm. It is unable to be targeted to spindle poles, the central spindle or the midbody in HeLa cells; Trypanosoma brucei [Yu 2012]
- the vector pSUMO is used, an EGFP-PLK4 construct is used; Homo sapiens [Sillibourne 2010]
- transduction of PLK1flox/delta cells with retroviruses expressing either wild-type Plk1 or the equivalent double mutant C67V/L130G, as EGFP fusions; Homo sapiens [Burkard 2007]
- wild-type and kinase-inactive (D154A) mutant enzyme are stably expressed in a human cell line (DLD-1) in which accurate chromosome segregation maintains a pseudodiploid karyotype; Mus musculus [Holland 2010]

Purification:
- affinity purified; Homo sapiens [Johnson 2007]
- by gel filtration; Homo sapiens [Garcia-Alvarez 2006, Yuan 2007]
- by glutathione-Sepharose 4B purification; Trypanosoma brucei [Li 2010]
- by Ni2+ chromatography and gel-filtration; Homo sapiens [Garcia-Alvarez 2007]
- hexahistidine-tagged Plk1 is purified using HIS-select nickel affinity agarose; Homo sapiens [Wang 2009]
- nucleoli are prepared from NIH3T3 cells; Mus musculus [Andrysik 2010]
- on Ni2+ resin; Homo sapiens [Johnson 2007]
- on nickel affinity column and by gel filtration; Homo sapiens [Kothe 2007]
- Plk1, aa 36-345, is expressed in H5 insect cells as GST fusion protein, the tag is removed and the ptotein is purified on an ion exchange column; Homo sapiens [Beria 2010]
- protein A-affinity purification is performed; Drosophila melanogaster [Archambault 2008]
- purified Plk1 is obtained from HeLa cell extracts using a Q-Sepharose FF, a Heparin FF, a CM Sepharose FF, a poly(U) Sepharose 4B, and a substrate affinity column; Homo sapiens [Higashimoto 2008]
- recombinant C-terminally FLAG-His6-tagged polo kinase domain of Plk4 fromherichia coli strain BL21(DE3) by nickel affinity chromatography; Drosophila melanogaster [Klebba 2015]
- recombinant GST-tagged Plk1 from Spodoptera frugiperda Sf9 cells; Homo sapiens [Eckerdt 2005]
- recombinant HA-tagged Plk from HeLa cells by immunoprecipitation; Homo sapiens [Nakajima 2003]
- recombinant HA-tagged wild-type and K82M mutant enzymes from Spodoptera frugiperda Sf9 cells; Homo sapiens [Park 2015]
- recombinant His-tagged Plk1 from Escherichia coli strain BL21, transfection of myc-Plk1, myc-Plk1-TD, or myc-Plk1-KD expression plasmids into H1299 cells leading to increased telomerase activity but without affecting the cell cycle progression in H1299 cells significantly; Homo sapiens [Huang 2015]
- recombinant His6-tagged wild-type and mutant Plk3 from HeLa cells; Homo sapiens [Ruan 2004]
- recombinant selenomethionine-labeled GST-tagged Plk1 from Escherichia coli by glutathione affinity chromatography, the GST-tag is cleaved off, recombinant His-tagged Plk1 from Sf9 insect cells by nickel affinity chromatography; Homo sapiens [Cheng 2003]
- recombinant wild-type and mutant GST-tagged PLK2 (residues 451-685) proteins from Escherichia coli strain BL21 (DE3) pLysS by glutathione affinity chromatography, followed by tag cleavage by 3C precision protease, another step of glutathione affinity chromatography, and gel filtration; Homo sapiens [Shan 2015]
- SYK and PLK1 immune complexes immunoprecipitated from whole cell lysates of NALM-6 and BT-20 cell lines; Homo sapiens [Uckun 2010]
- the protein is purified in a Ni2+ column and by gel filtration chromatography; Homo sapiens [Garcia-Alvarez 2007]
- using a glutathione-Sepharose and a Q-Sepharose column; Homo sapiens, Danio rerio [Elling 2008a]
- using a HiTrap nickel chelating affinity column and a gel filtration column, the His-tag is removed by PreScission protease treatment; Homo sapiens [Kothe 2007]
- using glutathione-agarose; Homo sapiens [Yuan 2007]

Application:
- Cdc5 is required to establish contractile actin ring assembly and to maintain it. Cdc5 controls the targeting and activation of Rho1 at the division site via Rho1 guanine nucleotide exchange factors Tus1 and Rom2; Saccharomyces cerevisiae [Yoshida 2006]
- Plk1 controls both spindle elongation and cytokinesis, coordinates chromosome segregation with cytokinesis through its dual control of anaphase B and contractile ring assembly; Homo sapiens [Brennan 2007]
- Plk1 facilitates chromosome alignment during prometaphase through BubR1, Plk1 is necessary for not only proper spindle assembly but also the formation of functional kinetochore-microtubule attachments; Homo sapiens [Matsumura 2007]
- Plk1 functions during mitosis and cytokinesis; Homo sapiens [Zimmerman 2007]
- Plk1 has specific functions in Emi1 degradation, activation of Cdk1-cyclin B, cohesin release, centrosome function, and regulation of microtubule-kinetochore attachments, Plk1 is not required for prophase entry, but is required for timely entry into prometaphase; Homo sapiens [Lenart 2007]
- Plk1 is responsible for causing mitotic BubR1 upshift, and attribute a kinetochore-specific function to the hyperphosphorylated form of BubR1 in the stabilization of kinetochore-microtubule interactions; Homo sapiens [Elowe 2007]
- Plk1 may regulate cell cycle progression of mouse fertilized eggs by means of inhibiting the phosphorylation of Tyr15 of Cdc2; Mus musculus [Zhang 2007]
- Plk2 is expressed earlier in the cell cycle; Homo sapiens [Zimmerman 2007]
- Plk3 is expressed earlier in the cell cycle, regulates entry into S phase, attenuates cyclin E expression through a post transcriptional mechanism, it must be a critical regulator of G1 events; Homo sapiens [Zimmerman 2007]
- Plx1 is required for M phase specific telomere binding of TRF1, is required for efficient loading of TRF1 to mitotic chromatin; Xenopus sp. [Nishiyama 2006b]
- RhoA and Plk1 physically interact, their interaction appears to be enhanced during mitosis, Plk1 may alter activation of RhoA during mitotic cytokinesis; Homo sapiens [Dai 2007]
- is an essential factor for Ca2+-induced meiotic exit; Xenopus laevis [Hansen 2006]
- late mitotic function of Plk1, kinase activity of Plk1 is needed for an early event in cytokinesis, acts upstream of RhoA, Plk1 activity is required for the equatorial localization of RhoA and its effectors during anaphase; Homo sapiens [Burkard 2007]
- only one polo kinase found, is a master mitotic regulator, involved in the regulation of mitotic entry, the metaphase to anaphase transition, mitotic exit and cytokinesis; Drosophila melanogaster, Saccharomyces cerevisiae [Zimmerman 2007]
- role for PLK kinase activity in basal body and kinetoplast migration, PLK is essential for cytokinesis furrow ingression in bloodstream-form Trypanosoma brucei; Trypanosoma brucei [Hammarton 2007]
- temporal control of HsCdc14A phosphatase activity by PLK1 is essential for chromosome segregation in mitosis; Homo sapiens [Yuan 2007]
- with respect to both substrate and ATP-site specificity, highest similarity is between PLK2 and PLK3, PLK1 is next most similar, and PLK4 is least similar; Homo sapiens [Johnson 2007]
- analysis (the development of an ELISA-based Plk1 assay is described that employs a principle to rapidly and accurately quantify the Plk1 activity with high sensitivity and specificity); Mus musculus, Homo sapiens [Park 2009]
- Cdc5p is required for the production of key mitotic regulators; Saccharomyces cerevisiae [Darieva 2006]
- diagnostics (polo-like kinases are overexpressed in several types of cancer and are a marker of bad prognosis); Saccharomyces cerevisiae [Rawal 2016]
- drug development (BI 2536 is well tolerated); Mus musculus [Plyte 2007]
- drug development (Plk1 is considered an attractive anti-cancer drug target due to its ability to promote tumorigenesis); Homo sapiens [Chen 2015]
- drug development (because the polo-box domain is unique to the five-member family of polo-like kinases, and its inhibition is sufficient to inhibit the enzyme, the Plk1 PBD is an attractive target for the inhibition of Plk1 function); Homo sapiens [Berg 2016]
- drug development (promoter of PLK is an esophageal tumor-specific promoter and may serve as useful tool in the establishment of a transcriptional targeting strategy for esophageal cancer gene therapy); Homo sapiens [Sato 2006]
- drug development (roles of Plk1 in cell cycle progression and in mitosis, role for Plk1 in the activation of the CDK1-Cyclin B complex. Plk1 is required not only to obtain, but also to maintain, chromosome bi-orientation on the mitotic spindle, use of BI 2536, a small-molecule inhibitor of Plk1, as an analytical tool and potential cancer therapeutic); Homo sapiens [Plyte 2007]
- medicine (GSK461364A is broadly antiproliferative for tumor cell lines in vitro and efficacious in multiple in vivo tumor models); Homo sapiens [Gilmartin 2009]
- medicine (PLK1 can be a potential therapeutic target for the treatment of osteosarcoma); Homo sapiens [Duan 2010]
- medicine (PLK1 is a promising target for the molecular therapy of anaplastic thyroid carcinoma, ATC); Homo sapiens [Nappi 2009]
- medicine (Plk1 attracts great attention in the field of cancer therapy because it exhibits generally elevated activity in cancer cells and is a negative prognostic factor for cancer patients); Homo sapiens [Keppner 2009]
- medicine (Plk1 is a promising therapeutic target for the treatmment of cancer); Homo sapiens [Chopra 2010]
- medicine (Plk1 is a target for the development of anticancer therapeutics); Homo sapiens, Danio rerio, Mammalia [Kothe 2007, Dai 2007, Elling 2008a, Elling 2008b, Fucini 2008, Cheung 2008]
- medicine (Plk1 is recognized as an attractive therapeutic target in the treatment of proliferative diseases); Homo sapiens [Beria 2010]
- medicine (Plk1 may be a useful target for cancer chemoprevention); Mammalia [Schmit 2010]
- medicine (Plk1 represents a target for anticancer therapy); Homo sapiens [Degenhardt 2010]
- medicine (Plks are targets for the development of anticancer therapeutics); Homo sapiens [Hanan 2008]
- medicine (correlation between Plk1 overexpression in tumors and poor patient prognosis, Plk1 acts at multiple discrete steps throughout late G2 phase, mitosis, and cytokinesis, triggers activation of the Ect2-RhoA network); Homo sapiens [Randall 2007]
- medicine (good target in tumor therapy); Homo sapiens [Liu 2010]
- medicine (in the study Plk1 is detected in 63.6% of Non-Hodgkin's Lymphoma cases and overexpression is positively linked to systemic symptom, elevated LDH level and higher IDI scores, Plk1 may be a new target in NHL therapy); Homo sapiens [Liu 2008]
- medicine (inhibition of PLK1 activity in cancer cells causes mitotic arrest and finally induces strong cell-killing effect); Mammalia [Sato 2009]
- medicine (it is possible that targeting PLK1 will enhance host innate immune responsees, leading to a novel strategy of clearing paramyxovirus infections quickly); Homo sapiens [Sun 2009]
- medicine (knockdown of plk1 results in sensitization of multidrug resistant cells to doxorubicin, and this combination of gene silencing and small drug delivery may prove useful to achieve potent therapeutic effects); Homo sapiens [Benoit 2010]
- medicine (polo-like kinase may represent a novel drug target in imatinib-sensitive and imatinib-resistant chronic myeloid leukemia); Homo sapiens [Gleixner 2010]
- medicine (polo-like kinases represent an attractive target for cancer treatment through interference with the cell cycle); Homo sapiens [Emmitte 2009]
- medicine (potential new target against schistosomiasis); Schistosoma mansoni [Long 2010]
- medicine (targeting Plk1 might be a promising approach for cancer therapy); Homo sapiens [Keppner 2010]
- medicine (targeting Plk1 will cause mitotic catastrophe, with significant cytotoxicity both in vitro and in vivo, underscoring the important therapeutic opportunity of Plk1 in nasopharyngeal cancer); Homo sapiens [Shi 2010]
- medicine (the data demonstrate the function of Plk1 as a regulator of interferon induction and provide the basis for the development of inhibitors preventing the PLK1/MAVS association to sustain innate immunity); Homo sapiens [Vitour 2009]
- medicine (the skin is an attractive tissue for Plk1 based cancer chemoprevention and chemotherapeutic applications); Homo sapiens [Schmit 2009]
- medicine (therapeutic target for Parkinson's disease); Homo sapiens [Bowers 2013]
- medicine overexpression of Plk1 is strongly correlated with aggressiveness and prognosis of many cancers, so Plk1 is a potential target for anticancer therapy; Homo sapiens [Mita 2013]
- pharmacology (combined inhibition of PLK1 and Bcl2 represent potential Myc-targeting therapeutics); Homo sapiens [Xiao 2016]

References:
[Cheng 2003] Cheng, K.Y.; Lowe, E.D.; Sinclair, J.; Nigg, E.A.; Johnson, L.N. The crystal structure of the human polo-like kinase-1 polo box domain and its phospho-peptide complex (2003), EMBO J., 22, 5757-5768.
[Ruan 2004] Ruan, Q.; Wang, Q.; Xie, S.; Fang, Y.; Darzynkiewicz, Z.; Guan, K.; Jhanwar-Uniyal, M.; Dai, W. Polo-like kinase 3 is Golgi localized and involved in regulating Golgi fragmentation during the cell cycle (2004), Exp. Cell Res., 294, 51-59.
[Nakajima 2003] Nakajima, H.; Toyoshima-Morimoto, F.; Taniguchi, E.; Nishida, E. Identification of a consensus motif for Plk (Polo-like kinase) phosphorylation reveals Myt1 as a Plk1 substrate (2003), J. Biol. Chem., 278, 25277-25280.
[Eckerdt 2005] Eckerdt, F.; Yuan, J.; Saxena, K.; Martin, B.; Kappel, S.; Lindenau, C.; Kramer, A.; Naumann, S.; Daum, S.; Fischer, G.; Dikic, I.; Kaufmann, M.; Strebhardt, K. Polo-like kinase 1-mediated phosphorylation stabilizes Pin1 by inhibiting its ubiquitination in human cells (2005), J. Biol. Chem., 280, 36575-36583.
[Hansen 2006] Hansen, D.V.; Tung, J.J.; Jackson, P.K. CaMKII and Polo-like kinase 1 sequentially phosphorylate the cytostatic factor Emi2/XErp1 to trigger its destruction and meiotic exit (2006), Proc. Natl. Acad. Sci. USA, 103, 608-613.
[Garcia-Alvarez 2006] Garcia-Alvarez, B.; Ibanez, S.; Montoya, G. Crystallization and preliminary X-ray diffraction studies on the human Plk1 Polo-box domain in complex with an unphosphorylated and a phosphorylated target peptide from Cdc25C (2006), Acta Crystallogr. Sect. F, 62, 372-375.
[Sato 2006] Sato, F.; Abraham, J.M.; Yin, J.; Kan, T.; Ito, T.; Mori, Y.; Hamilton, J.P.; Jin, Z.; Cheng, Y.; Paun, B.; Berki, A.T.; Wang, S.; Shimada, Y.; Meltzer, S.J. Polo-like kinase and survivin are esophageal tumor-specific promoters (2006), Biochem. Biophys. Res. Commun., 342, 465-471.
[Kothe 2007] Kothe, M.; Kohls, D.; Low, S.; Coli, R.; Cheng, A.C.; Jacques, S.L.; Johnson, T.L.; Lewis, C.; Loh, C.; Nonomiya, J.; Sheils, A.L.; Verdries, K.A.; Wynn, T.A.; Kuhn, C.; Ding, Y.H. Structure of the catalytic domain of human polo-like kinase 1 (2007), Biochemistry, 46, 5960-5971.
[Johnson 2007] Johnson, E.F.; Stewart, K.D.; Woods, K.W.; Giranda, V.L.; Luo, Y. Pharmacological and functional comparison of the polo-like kinase family: insight into inhibitor and substrate specificity (2007), Biochemistry, 46, 9551-9563.
[Nishiyama 2006b] Nishiyama, A.; Ishikawa, F. Cell-cycle-dependent regulation of telomere binding proteins: roles of Polo-like kinase (2006), Cell Cycle, 5, 1403-1406.
[Zimmerman 2007] Zimmerman, W.C.; Erikson, R.L. Finding Plk3 (2007), Cell Cycle, 6, 1314-1318.
[Randall 2007] Randall, C.L.; Burkard, M.E.; Jallepalli, P.V. Polo kinase and cytokinesis initiation in Mammalian cells: harnessing the awesome power of chemical genetics (2007), Cell Cycle, 6, 1713-1717.
[Dai 2007] Dai, B.N.; Yang, Y.; Chau, Z.; Jhanwar-Uniyal, M. Polo-like kinase 1 regulates RhoA during cytokinesis exit in human cells (2007), Cell Prolif., 40, 550-557.
[Lenart 2007] Lenart, P.; Petronczki, M.; Steegmaier, M.; Di Fiore, B.; Lipp, J.J.; Hoffmann, M.; Rettig, W.J.; Kraut, N.; Peters, J.M. The small-molecule inhibitor BI 2536 reveals novel insights into mitotic roles of polo-like kinase 1 (2007), Curr. Biol., 17, 304-315.
[Plyte 2007] Plyte, S.; Musacchio, A. PLK1 inhibitors: setting the mitotic death trap (2007), Curr. Biol., 17, R280-R283.
[Elowe 2007] Elowe, S.; Huemmer, S.; Uldschmid, A.; Li, X.; Nigg, E.A. Tension-sensitive Plk1 phosphorylation on BubR1 regulates the stability of kinetochore microtubule interactions (2007), Genes Dev., 21, 2205-2219.
[Matsumura 2007] Matsumura, S.; Toyoshima, F.; Nishida, E. Polo-like kinase 1 facilitates chromosome alignment during prometaphase through BubR1 (2007), J. Biol. Chem., 282, 15217-15227.
[Yuan 2007] Yuan, K.; Hu, H.; Guo, Z.; Fu, G.; Shaw, A.P.; Hu, R.; Yao, X. Phospho-regulation of HsCdc14A By Polo-like kinase 1 is essential for mitotic progression (2007), J. Biol. Chem., 282, 27414-27423.
[Hammarton 2007] Hammarton, T.C.; Kramer, S.; Tetley, L.; Boshart, M.; Mottram, J.C. Trypanosoma brucei Polo-like kinase is essential for basal body duplication, kDNA segregation and cytokinesis (2007), Mol. Microbiol., 65, 1229-1248.
[Zhang 2007] Zhang, Z.; Su, W.H.; Feng, C.; Yu, D.H.; Cui, C.; Xu, X.Y.; Yu, B.Z. Polo-like kinase 1 may regulate G2/M transition of mouse fertilized eggs by means of inhibiting the phosphorylation of Tyr 15 of Cdc2 (2007), Mol. Reprod. Dev., 74, 1247-1254.
[Darieva 2006] Darieva, Z.; Bulmer, R.; Pic-Taylor, A.; Doris, K.S.; Geymonat, M.; Sedgwick, S.G.; Morgan, B.A.; Sharrocks, A.D. Polo kinase controls cell-cycle-dependent transcription by targeting a coactivator protein (2006), Nature, 444, 494-498.
[Brennan 2007] Brennan, I.M.; Peters, U.; Kapoor, T.M.; Straight, A.F. Polo-like kinase controls vertebrate spindle elongation and cytokinesis (2007), PLoS ONE, 2, e409.
[Garcia-Alvarez 2007] Garcia-Alvarez, B.; de Carcer, G.; Ibanez, S.; Bragado-Nilsson, E.; Montoya, G. Molecular and structural basis of polo-like kinase 1 substrate recognition: Implications in centrosomal localization (2007), Proc. Natl. Acad. Sci. USA, 104, 3107-3112.
[Burkard 2007] Burkard, M.E.; Randall, C.L.; Larochelle, S.; Zhang, C.; Shokat, K.M.; Fisher, R.P.; Jallepalli, P.V. Chemical genetics reveals the requirement for Polo-like kinase 1 activity in positioning RhoA and triggering cytokinesis in human cells (2007), Proc. Natl. Acad. Sci. USA, 104, 4383-4388.
[Yoshida 2006] Yoshida, S.; Kono, K.; Lowery, D.M.; Bartolini, S.; Yaffe, M.B.; Ohya, Y.; Pellman, D. Polo-like kinase Cdc5 controls the local activation of Rho1 to promote cytokinesis (2006), Science, 313, 108-111.
[Elling 2008a] Elling, R.A.; Fucini, R.V.; Romanowski, M.J. Structures of the wild-type and activated catalytic domains of Brachydanio rerio Polo-like kinase 1 (Plk1): changes in the active-site conformation and interactions with ligands (2008), Acta Crystallogr. Sect. D, 64, 909-918.
[Elling 2008b] Elling, R.A.; Fucini, R.V.; Hanan, E.J.; Barr, K.J.; Zhu, J.; Paulvannan, K.; Yang, W.; Romanowski, M.J. Structure of the Brachydanio rerio Polo-like kinase 1 (Plk1) catalytic domain in complex with an extended inhibitor targeting the adaptive pocket of the enzyme (2008), Acta Crystallogr. Sect. F, 64, 686-691.
[Hanan 2008] Hanan, E.J.; Fucini, R.V.; Romanowski, M.J.; Elling, R.A.; Lew, W.; Purkey, H.E.; VanderPorten, E.C.; Yang, W. Design and synthesis of 2-amino-isoxazolopyridines as Polo-like kinase inhibitors (2008), Bioorg. Med. Chem. Lett., 18, 5186-5189.
[Fucini 2008] Fucini, R.V.; Hanan, E.J.; Romanowski, M.J.; Elling, R.A.; Lew, W.; Barr, K.J.; Zhu, J.; Yoburn, J.C.; Liu, Y.; Fahr, B.T.; Fan, J.; Lu, Y.; Pham, P.; Choong, I.C.; VanderPorten, E.C.; Bui, M.; Purkey, H.E.; Evanchik, M.J.; Yang, W. Design and synthesis of 2-amino-pyrazolopyridines as Polo-like kinase 1 inhibitors (2008), Bioorg. Med. Chem. Lett., 18, 5648-5652.
[Cheung 2008] Cheung, M.; Kuntz, K.W.; Pobanz, M.; Salovich, J.M.; Wilson, B.J.; Andrews, C.W.; Shewchuk, L.M.; Epperly, A.H.; Hassler, D.F.; Leesnitzer, M.A.; Smith, J.L.; Smith, G.K.; Lansing, T.J.; Mook, R.A. Imidazo[5,1-f][1,2,4]triazin-2-amines as novel inhibitors of polo-like kinase 1 (2008), Bioorg. Med. Chem. Lett., 18, 6214-6217.
[Park 2008] Park, C.J.; Park, J.E.; Karpova, T.S.; Soung, N.K.; Yu, L.R.; Song, S.; Lee, K.H.; Xia, X.; Kang, E.; Dabanoglu, I.; Oh, D.Y.; Zhang, J.Y.; Kang, Y.H.; Wincovitch, S.; Huffaker, T.C.; Veenstra, T.D.; McNally, J.G.; Lee, K.S. Requirement for the budding yeast polo kinase Cdc5 in proper microtubule growth and dynamics (2008), Eukaryot. Cell, 7, 444-453.
[Archambault 2008] Archambault, V.; Davino, P.P.; Deery, M.J.; Lilley, K.S.; Glover, D.M. Sequestration of Polo kinase to microtubules by phosphopriming-independent binding to Map205 is relieved by phosphorylation at a CDK site in mitosis (2008), Genes Dev., 22, 2707-2720.
[Higashimoto 2008] Higashimoto, T.; Chan, N.; Lee, Y.K.; Zandi, E. Regulation of IKK by phosphorylation of gamma binding domain of Ikappa Ba kinase beta by polo-like kinase 1 (2008), J. Biol. Chem., 283, 35354-35367.
[Liu 2008] Liu, L.; Zhang, M.; Zou, P. Polo-like kinase 1 as a new target for non-Hodgkins lymphoma treatment (2008), Oncology, 74, 96-103.
[Xiang 2007] Xiang, Y.; Takeo, S.; Florens, L.; Hughes, S.E.; Huo, L.J.; Gilliland, W.D.; Swanson, S.K.; Teeter, K.; Schwartz, J.W.; Washburn, M.P.; Jaspersen, S.L.; Hawley, R.S. The inhibition of polo kinase by matrimony maintains G2 arrest in the meiotic cell cycle (2007), PLoS Biol., 5, e323.
[Emmitte 2009] Emmitte, K.A.; Adjabeng, G.M.; Adjebang, G.M.; Andrews, C.W.; Alberti, J.G.; Bambal, R.; Chamberlain, S.D.; Davis-Ward, R.G.; Dickson, H.D.; Hassler, D.F.; Hornberger, K.R.; Jackson, J.R.; Kuntz, K.W.; Lansing, T.J.; Mook, R.A.; Nailor, K.E.; Pobanz, M.A.; Smith, S.C.; Sung, C.M.; Cheung, M. Design of potent thiophene inhibitors of polo-like kinase 1 with improved solubility and reduced protein binding (2009), Bioorg. Med. Chem. Lett., 19, 1694-1697.
[Sato 2009] Sato, Y.; Onozaki, Y.; Sugimoto, T.; Kurihara, H.; Kamijo, K.; Kadowaki, C.; Tsujino, T.; Watanabe, A.; Otsuki, S.; Mitsuya, M.; Iida, M.; Haze, K.; Machida, T.; Nakatsuru, Y.; Komatani, H.; Kotani, H.; Iwasawa, Y. Imidazopyridine derivatives as potent and selective polo-like kinase (PLK) inhibitors (2009), Bioorg. Med. Chem. Lett., 19, 4673-4678.
[Uckun 2010] Uckun, F.M.; Ozer, Z.; Qazi, S.; Tuel-Ahlgren, L.; Mao, C. Polo-like-kinase 1 (PLK1) as a molecular target to overcome SYK-mediated resistance of B-lineage acute lymphoblastic leukaemia cells to oxidative stress (2010), Br. J. Haematol., 148, 714-725.
[Duan 2010] Duan, Z.; Ji, D.; Weinstein, E.J.; Liu, X.; Susa, M.; Choy, E.; Yang, C.; Mankin, H.; Hornicek, F.J. Lentiviral shRNA screen of human kinases identifies PLK1 as a potential therapeutic target for osteosarcoma (2010), Cancer Lett., 293, 220-229.
[Nappi 2009] Nappi, T.C.; Salerno, P.; Zitzelsberger, H.; Carlomagno, F.; Salvatore, G.; Santoro, M. Identification of Polo-like kinase 1 as a potential therapeutic target in anaplastic thyroid carcinoma (2009), Cancer Res., 69, 1916-1923.
[Gilmartin 2009] Gilmartin, A.G.; Bleam, M.R.; Richter, M.C.; Erskine, S.G.; Kruger, R.G.; Madden, L.; Hassler, D.F.; Smith, G.K.; Gontarek, R.R.; Courtney, M.P.; Sutton, D.; Diamond, M.A.; Jackson, J.R.; Laquerre, S.G. Distinct concentration-dependent effects of the polo-like kinase 1-specific inhibitor GSK461364A, including differential effect on apoptosis (2009), Cancer Res., 69, 6969-6977.
[Gleixner 2010] Gleixner, K.V.; Ferenc, V.; Peter, B.; Gruze, A.; Meyer, R.A.; Hadzijusufovic, E.; Cerny-Reiterer, S.; Mayerhofer, M.; Pickl, W.F.; Sillaber, C.; Valent, P. Polo-like kinase 1 (Plk1) as a novel drug target in chronic myeloid leukemia: overriding imatinib resistance with the Plk1 inhibitor BI 2536 (2010), Cancer Res., 70, 1513-1523.
[Schmit 2009] Schmit, T.L.; Zhong, W.; Nihal, M.; Ahmad, N. Polo-like kinase 1 (Plk1) in non-melanoma skin cancers (2009), Cell Cycle, 8, 2697-2702.
[Keppner 2010] Keppner, S.; Proschak, E.; Kaufmann, M.; Strebhardt, K.; Schneider, G.; Spaenkuch, B. Biological impact of freezing Plk1 in its inactive conformation in cancer cells (2010), Cell Cycle, 9, 761-773.
[Keppner 2009] Keppner, S.; Proschak, E.; Schneider, G.; Spaenkuch, B. Identification and validation of a potent type II inhibitor of inactive polo-like kinase 1 (2009), ChemMedChem, 4, 1806-1809.
[Degenhardt 2010] Degenhardt, Y.; Lampkin, T. Targeting Polo-like kinase in cancer therapy (2010), Clin. Cancer Res., 16, 384-389.
[Li 2010] Li, Z.; Umeyama, T.; Li, Z.; Wang, C.C. Polo-like kinase guides cytokinesis in Trypanosoma brucei through an indirect means (2010), Eukaryot. Cell, 9, 705-716.
[Chopra 2010] Chopra, P.; Sethi, G.; Dastidar, S.G.; Ray, A. Polo-like kinase inhibitors: an emerging opportunity for cancer therapeutics (2010), Expert Opin. Investig. Drugs, 19, 27-43.
[Shi 2010] Shi, W.; Alajez, N.M.; Bastianutto, C.; Hui, A.B.; Mocanu, J.D.; Ito, E.; Busson, P.; Lo, K.W.; Ng, R.; Waldron, J.; OSullivan, B.; Liu, F.F. Significance of Plk1 regulation by miR-100 in human nasopharyngeal cancer (2010), Int. J. Cancer, 126, 2036-2048.
[Long 2010] Long, T.; Cailliau, K.; Beckmann, S.; Browaeys, E.; Trolet, J.; Grevelding, C.G.; Dissous, C. Schistosoma mansoni Polo-like kinase 1: A mitotic kinase with key functions in parasite reproduction (2010), Int. J. Parasitol., 40, 1075-1086.
[Vitour 2009] Vitour, D.; Dabo, S.; Ahmadi Pour, M.; Vilasco, M.; Vidalain, P.O.; Jacob, Y.; Mezel-Lemoine, M.; Paz, S.; Arguello, M.; Lin, R.; Tangy, F.; Hiscott, J.; Meurs, E.F. Polo-like kinase 1 (PLK1) regulates interferon (IFN) induction by MAVS (2009), J. Biol. Chem., 284, 21797-21809.
[Beria 2010] Beria, I.; Ballinari, D.; Bertrand, J.A.; Borghi, D.; Bossi, R.T.; Brasca, M.G.; Cappella, P.; Caruso, M.; Ceccarelli, W.; Ciavolella, A.; Cristiani, C.; Croci, V.; De Ponti, A.; Fachin, G.; Ferguson, R.D.; Lansen, J.; Moll, J.K.; Pesenti, E.; Posteri, H.; Perego, R.; Rocchetti, M.; Storici, P.; Volpi, D. Identification of 4,5-dihydro-1H-pyrazolo[4,3-h]quinazoline derivatives as a new class of orally and selective Polo-like kinase 1 inhibitors (2010), J. Med. Chem., 53, 3532-3551.
[Wang 2009] Wang, W.S.; Lee, M.S.; Tseng, C.E.; Liao, I.H.; Huang, S.P.; Lin, R.I.; Li, C. Interaction between human papillomavirus type 5 E2 and polo-like kinase 1 (2009), J. Med. Virol., 81, 536-544.
[Sillibourne 2010] Sillibourne, J.E.; Tack, F.; Vloemans, N.; Boeckx, A.; Thambirajah, S.; Bonnet, P.; Ramaekers, F.C.; Bornens, M.; Grand-Perret, T. Autophosphorylation of polo-like kinase 4 and its role in centriole duplication (2010), Mol. Biol. Cell, 21, 547-561.
[Benoit 2010] Benoit, D.S.; Henry, S.M.; Shubin, A.D.; Hoffman, A.S.; Stayton, P.S. pH-responsive polymeric sirna carriers sensitize multidrug resistant ovarian cancer cells to doxorubicin via knockdown of polo-like kinase 1 (2010), Mol. Pharm., 7, 442-455.
[Andrysik 2010] Andrysik, Z.; Bernstein, W.Z.; Deng, L.; Myer, D.L.; Li, Y.Q.; Tischfield, J.A.; Stambrook, P.J.; Bahassi, E.M. The novel mouse Polo-like kinase 5 responds to DNA damage and localizes in the nucleolus (2010), Nucleic Acids Res., 38, 2931-2943.
[Schmit 2010] Schmit, T.L.; Ledesma, M.C.; Ahmad, N. Modulating polo-like kinase 1 as a means for cancer chemoprevention (2010), Pharm. Res., 27, 989-998.
[Sun 2009] Sun, D.; Luthra, P.; Li, Z.; He, B. PLK1 down-regulates parainfluenza virus 5 gene expression (2009), PLoS Pathog., 5, e1000525.
[Park 2009] Park, J.E.; Li, L.; Park, J.; Knecht, R.; Strebhardt, K.; Yuspa, S.H.; Lee, K.S. Direct quantification of polo-like kinase 1 activity in cells and tissues using a highly sensitive and specific ELISA assay (2009), Proc. Natl. Acad. Sci. USA, 106, 1725-1730.
[Bowers 2013] Bowers, S.; Truong, A.P.; Ye, M.; Aubele, D.L.; Sealy, J.M.; Neitz, R.J.; Hom, R.K.; Chan, W.; Dappen, M.S.; Galemmo, R.A.; Konradi, A.W.; Sham, H.L.; Zhu, Y.L.; Beroza, P.; Tonn, G.; Zhang, H.; Hoffman, J.; Motter, R.; Fauss, D.; Tanaka, P.; Bova, M.P.; Ren, Z.; Tam, D.; Ruslim, L.; Baker, J.; Pandya, D.; Diep, L.; F, F.i. Design and synthesis of highly selective, orally active Polo-like kinase-2 (Plk-2) inhibitors (2013), Bioorg. Med. Chem. Lett., 23, 2743-2749.
[Mita 2013] Mita, Y.; Noguchi-Yachide, T.; Ishikawa, M.; Hashimoto, Y. Small-molecular, non-peptide, non-ATP-competitive polo-like kinase 1 (Plk1) inhibitors with a terphenyl skeleton (2013), Bioorg. Med. Chem., 21, 608-617.
[Holland 2010] Holland, A.J.; Lan, W.; Niessen, S.; Hoover, H.; Cleveland, D.W. Polo-like kinase 4 kinase activity limits centrosome overduplication by autoregulating its own stability (2010), J. Cell Biol., 188, 191-198.
[Yu 2012] Yu, Z.; Liu, Y.; Li, Z. Structure-function relationship of the Polo-like kinase in Trypanosoma brucei (2012), J. Cell Sci., 125, 1519-1530.
[Liu 2010] Liu, L.; Zhang, M.; Zou, P. Polo-like kinase 1 is essential to DNA damage recovery (2010), Leuk. Lymphoma, 51, 1079-1089.
[Chen 2015] Chen, D.X.; Huang, J.; Liu, M.; Xu, Y.G.; Jiang, C. Design, synthesis, and evaluation of non-ATP-competitive small-molecule polo-like kinase 1 (Plk1) inhibitors (2015), Arch. Pharm., 348, 2-9.
[Shan 2015] Shan, H.M.; Wang, T.; Quan, J.M. Crystal structure of the polo-box domain of polo-like kinase 2 (2015), Biochem. Biophys. Res. Commun., 456, 780-784.
[Rawal 2016] Rawal, C.C.; Riccardo, S.; Pesenti, C.; Ferrari, M.; Marini, F.; Pellicioli, A. Reduced kinase activity of polo kinase Cdc5 affects chromosome stability and DNA damage response in S. cerevisiae (2016), Cell Cycle, 15, 2906-2919.
[Berg 2016] Berg, A.; Berg, T. Inhibitors of the polo-Box domain of polo-like kinase 1 (2016), ChemBioChem, 17, 650-656.
[Huang 2015] Huang, Y.; Sun, L.; Liu, N.; Wei, Q.; Jiang, L.; Tong, X.; Ye, X. Polo-like kinase 1 (Plk1) up-regulates telomerase activity by affecting human telomerase reverse transcriptase (hTERT) stability (2015), J. Biol. Chem., 290, 18865-18873.
[Park 2015] Park, C.H.; Park, J.E.; Kim, T.S.; Kang, Y.H.; Soung, N.K.; Zhou, M.; Kim, N.H.; Bang, J.K.; Lee, K.S. Mammalian polo-like kinase 1 (Plk1) promotes proper chromosome segregation by phosphorylating and delocalizing the PBIP1-CENP-Q complex from kinetochores (2015), J. Biol. Chem., 290, 8569-8581.
[Xiao 2016] Xiao, D.; Yue, M.; Su, H.; Ren, P.; Jiang, J.; Li, F.; Hu, Y.; Du, H.; Liu, H.; Qing, G. Polo-like kinase-1 regulates Myc stabilization and activates a feedforward circuit promoting tumor cell survival (2016), Mol. Cell, 64, 493-506.
[Klebba 2015] Klebba, J.E.; Buster, D.W.; McLamarrah, T.A.; Rusan, N.M.; Rogers, G.C. Autoinhibition and relief mechanism for polo-like kinase 4 (2015), Proc. Natl. Acad. Sci. USA, 112, E657-E666.